ERBB2-EGFR signaling pathway 3 (Mouse)
GO-CAM causal activity model. Organism: Mus musculus.
Sourced from: gomodel:R-HSA-1227986
Gene products: Egfr, Erbb2, Tgfa

Activities in causal order:
1. transmembrane receptor protein tyrosine kinase activity, enabled by Egfr [direct assay: PMID 8702723]
   occurs in: plasma membrane [PMID 8702723]
   part of: ERBB2-EGFR signaling pathway [PMID 8702723]
   directly positively regulates (+) step 2 (Erbb2 protein tyrosine kinase activity) [direct assay: PMID 8702723]
2. protein tyrosine kinase activity, enabled by Erbb2 [direct assay: PMID 8702723]
   occurs in: plasma membrane [PMID 8702723]
   part of: ERBB2-EGFR signaling pathway [PMID 8702723]
3. receptor ligand activity, enabled by Tgfa [sequence orthology: PMID 8702723]
   input: Egfr [PMID 8702723]
   occurs in: extracellular region [PMID 8702723]
   part of: ERBB2-EGFR signaling pathway [PMID 8702723]